MNXR172928: catalase peroxidase

Reaction: Oxidized o-dianisidine + 2 H2O = 3,3'-Dimethoxybenzidine + H2O2
Not balanced or not checked.
EC numbers: 1.11.1.21 (catalase peroxidase)

The same reaction in each source database:
- SABIO-RK 15155: H2O2 + o-Dianisidine = 2 H2O + Oxidized o-dianisidine
